Target: ubiquitin conjugating enzyme E2 D2
Class: enzyme
Family: E2 ubiquitin-conjugating enzymes
Genes: human UBE2D2; mouse Ube2d2a; rat Ube2d2

Ligands:
EN67 (binding; human; degrader)